(GlcNAc)4(Man)3(Xyl)1(Asn)1 (cpd21623) in ModelSEED biochemistry

KEGG G00179

Formed in:
- UDP-xylose + (GlcNAc)4(Man)3(Asn)1 <=> UDP + (GlcNAc)4(Man)3(Xyl)1(Asn)1 (rxn31714, EC 2.4.2.38)
Consumed in:
- GDP-L-fucose + (GlcNAc)4(Man)3(Xyl)1(Asn)1 <=> GDP + (GlcNAc)4(LFuc)1(Man)3(Xyl)1(Asn)1 (rxn39949)